Organism: Homo sapiens

Receptors in cell-cell communication lists:
IL2RA (Interleukin-2 receptor subunit alpha): listed by Baccin 2019 (via LIANA), CellCall (via LIANA), CellTalkDB, ConnectomeDB2025, EMBRACE (via LIANA), Guide to Pharmacology (via LIANA), HPMR (via LIANA), LRdb, NicheNet v1, NicheNet v2, OmniPath ligrecextra, Pavlicev 2017, Qiao 2014, Ramilowski 2015, connectomeDB2020, iTALK; secreted ligand; literature supported; stimulation; cytokine; PMID 15265897, 1993646, 1500859, 2487683, 3108674, 8894436, 16477002, 15933202, 6815536, 8260650, 17032757, 15178252, 3116143, 12649439, 8960125, 35631447, 16293754, 1940342, 36459543, 8580082, 3095922
IL2RB (Interleukin-2 receptor subunit beta): listed by Baccin 2019 (via LIANA), CellCall (via LIANA), CellTalkDB, ConnectomeDB2025, Guide to Pharmacology (via LIANA), HPMR (via LIANA), LRdb, NicheNet v1, NicheNet v2, OmniPath ligrecextra, Pavlicev 2017, Qiao 2014, Ramilowski 2015, connectomeDB2020, iTALK; secreted ligand; literature supported; stimulation; cytokine; PMID 15265897, 11035066, 8049354, 2487683, 3108674, 16477002, 22446627, 3095922, 15933202, 8260650, 3116143, 15178252, 3098894, 8006584, 8568232, 16293754, 1940342, 28405498
IL2RG (Cytokine receptor common subunit gamma): listed by Baccin 2019 (via LIANA), CellCall (via LIANA), CellTalkDB, ConnectomeDB2025, Guide to Pharmacology (via LIANA), HPMR (via LIANA), LRdb, NicheNet v1, NicheNet v2, OmniPath ligrecextra, Pavlicev 2017, Qiao 2014, Ramilowski 2015, connectomeDB2020, iTALK; secreted ligand; literature supported; stimulation; cytokine; PMID 15265897, 10662798, 8049354, 16212621, 23124025, 11418623, 24829413, 19833085, 2965306, 16477002, 10849428, 10820393, 23650441, 1825141, 7521688, 9625766, 15933202, 1631559, 12095053, 8260650, 15289500, 7681595, 15563472, 23180781, 26755705, 8683106, 16799562, 22446627, 22224781, 8006584, 17371980, 8568232, 18758473, 16293754, 23331499, 26192618, 6164929, 7512720, 7829965, 10807786, 20856220, 28405498, 19528259, 21840487
NGFR (Tumor necrosis factor receptor superfamily member 16): listed by Baccin 2019 (via LIANA), CellPhoneDB (via LIANA), CellTalkDB, Cellinker (via LIANA), EMBRACE (via LIANA), LIANA consensus, LRdb, NicheNet v1, NicheNet v2, OmniPath ligrecextra, Qiao 2014, Ramilowski 2015, iTALK; literature supported; predicted; cytokine; PMID 1316918
CD53 (Leukocyte surface antigen CD53): listed by CellTalkDB, Cellinker (via LIANA), EMBRACE (via LIANA), LIANA consensus, LRdb, NicheNet v2, OmniPath ligrecextra, Ramilowski 2015, connectomeDB2020, iTALK; secreted ligand; literature supported; cytokine; PMID 7963560
IL2RA+IL2RB+IL2RG: listed by CellChatDB v2, CellPhoneDB v5, Cellinker (via LIANA), ICELLNET (via LIANA), ICELLNET v2, LIANA consensus, OmniPath ligrecextra; [this ligand] signalling; secreted signaling; KEGG: hsa04060; Signaling by Interleukin; ligand-receptor; Cytokine: type 1; PMID 15546386, 15265897
IL2RB+IL2RG: listed by CellChatDB (via LIANA), CellChatDB v2, CellPhoneDB (via LIANA), CellPhoneDB v5, Cellinker (via LIANA), LIANA consensus, OmniPath ligrecextra; [this ligand] signalling; secreted signaling; KEGG: hsa04060; Signaling by Interleukin; ligand-receptor; PMID 10662798, 15265897, 11035066, 8049354
GYPE (Glycophorin-E): listed by LRdb, OmniPath ligrecextra, Ramilowski 2015, iTALK; putative; cytokine
[this ligand]+IL2RA+IL2RB+IL2RG: listed by CellPhoneDB (via LIANA), OmniPath ligrecextra
IL20RA+IL20RB+IL2RG: listed by CellChatDB (via LIANA), LIANA consensus
IL21R (Interleukin-21 receptor): listed by NicheNet v1, Qiao 2014; predicted
DLK1 (Protein delta homolog 1): listed by Cellinker (via LIANA)
PIK3CB (Phosphatidylinositol 4,5-bisphosphate 3-kinase catalytic subunit beta isoform): listed by NicheNet v1; predicted
PTPN6 (Tyrosine-protein phosphatase non-receptor type 6): listed by NicheNet v1; predicted

Ligand: IL2
Protein name: Interleukin-2